Relations of Homo sapiens EIF6 in Comparative Toxicogenomics Database, through Pathway Commons
Pathway Commons computed the links between genes from records about chemicals. Many just mean that two genes share a chemical or a treatment in the cited papers.

EIF6 has its expression controlled by INS [PMID 28628672].
EIF6 has its state changed by AQP7 [PMID 11972053, 32406909]; AQP9 [PMID 11972053, 19341753, 32406909]; AS3MT [PMID 28537708, 32406909]; ATOX1 [PMID 14534351, 32278528]; ATP7A [PMID 11350187, 14534351, 14985339, 15467011, 15923132, 21336677 and 5 more]; ATP7B [PMID 14534351, 16549536, 24368744, 24522273, 32278528]; CLDN3 [PMID 14534351, 23053666]; CLDN4 [PMID 14534351, 23053666]; CTSL [PMID 23968587, 32406909]; GSTO1 [PMID 16930657, 32406909]; MTHFR [PMID 14534351, 24583748]; OGA; PNP [PMID 12928150, 19248796, 32406909]; SCO1 [PMID 14534351, 21563821]; SCO2 [PMID 14534351, 21563821, 23345593]; SELENBP1 [PMID 14534351, 23720494]; SLC31A1 [PMID 14534351, 25594011, 32278528]; SLC31A2 [PMID 14534351, 24522273]; SLCO1B1 [PMID 16479312, 32406909]; SMIM1 [PMID 14534351, 23720494].
EIF6 is affected by 3-isobutyl-1-methyl-7H-xanthine [PMID 28628672]; 4,4'-sulfonyldiphenol [PMID 34186270]; Bisphenol B [PMID 34186270]; CH-223191 [PMID 28655636]; Copper; Delta(9)-tetrahydrocannabinol [PMID 29691375]; FR900359 [PMID 37730182]; Lactic Acid [PMID 30851411]; N(alpha)-methyl-L-tryptophan [PMID 31054353]; Selenium [PMID 19244175]; Vitamin E [PMID 19244175]; antimycin A [PMID 33512557]; aristolochic acid A [PMID 33212167]; arsenite(3-) [PMID 32406909]; benzatropine [PMID 34122009]; benzo[a]pyrene [PMID 27901495]; benzo[a]pyrene diol epoxide I [PMID 20416286]; bisphenol A [PMID 21786754, 28628672, 30903817, 34186270]; bisphenol F [PMID 28628672, 34186270]; butan-1-ol [PMID 29432896]; caffeine [PMID 35688186]; carmustine [PMID 15980968]; chloropicrin [PMID 26352163]; clozapine [PMID 34122009]; dexamethasone [PMID 28628672].
EIF6 is affected by enzyme inhibitor [PMID 23301498]; ethanol [PMID 29432896]; indometacin [PMID 28628672]; ivermectin [PMID 32959892]; ozone [PMID 35430440]; perfluorononanoic acid [PMID 32588087]; ribonucleotide; silicon dioxide [PMID 25895662]; valproic acid [PMID 19101580, 23179753, 29154799].
EIF6 is in a complex with G3BP1.